EC 2.7.1.84: alkylglycerone kinase (BRENDA)
Reaction: ATP + O-alkylglycerone = ADP + O-alkylglycerone phosphate
Class: Transferases > Transferring phosphorus-containing groups > Phosphotransferases with an alcohol group as acceptor
Synonyms: alkyldihydroxyacetone (phosphorylating) kinase, alkyldihydroxyacetone kinase, kinase, alkyldihydroxyacetone (phosphorylating)

Chae, K.; Piantadosi, C.; Snyder, F. Reductase, phosphatase, and kinase activities in the metabolism of alkyldihydroxyacetone phosphate and alkyldihydroxyacetone (1973), J. Biol. Chem., 248, 6718-6723.
Organisms: Mus musculus, Mus musculus C57BL/6
Protein: C57BL/6mice [Mus musculus, Mus musculus C57BL/6]
Natural substrates and products: ATP + O-alkylglycerone -> ADP + O-alkylglycerone phosphate [Mus musculus, Mus musculus C57BL/6]; ATP + octadecyldihydroxyacetone => ADP + O-octadecyldihydroxyacetone phosphate (involved in biosynthesis and degradation of complex ether lipids) [Mus musculus, Mus musculus C57BL/6]
Substrates and products: ATP + octadecyldihydroxyacetone => ADP + O-octadecyldihydroxyacetone phosphate (reverse reaction is catalysed by a different phosphatase) [Mus musculus, Mus musculus C57BL/6]
Cofactors: ATP (required) [Mus musculus]
Metals and ions: Mg2+ (requirement) [Mus musculus]
KM: 3.6 mM for ATP (pH 7.0, 37°C) [Mus musculus]
Localisation: microsome [Mus musculus]
Source tissue: preputial gland tumor cell (ESR-586, grown subcutaneously) [Mus musculus]
pH optimum: 7 (assay at) [Mus musculus]
Temperature optimum: 37 °C (assay at) [Mus musculus]
Purification: C57BL/6mice, partial [Mus musculus]